MNXR148155: 1-phosphatidyl-1D-myo-inositol-4,5-bisphosphate inositoltrisphosphohydrolase

Reaction: 1D-myo-inositol 1,4,5-trisphosphate + 6 H(+) + 1,2-Diacyl-sn-glycerol = 1-Phosphatidyl-D-myo-inositol 4,5-bisphosphate + H2O
Mass and charge balanced.
EC numbers: 3.1.4.11 (phosphoinositide phospholipase C)

The same reaction in each source database:
- KEGG R03435 (1-phosphatidyl-1D-myo-inositol-4,5-bisphosphate inositoltrisphosphohydrolase): 1-Phosphatidyl-D-myo-inositol 4,5-bisphosphate + H2O <=> D-myo-Inositol 1,4,5-trisphosphate + 1,2-Diacyl-sn-glycerol
